MNXR111959: R08414

Reaction: L-pipecolate (MNXM684) = L-1-piperideine-6-carboxylate (MNXM748)
Not balanced or not checked.
Compounds:
- L-pipecolate (MNXM684; chebi:61185), C6H11NO2, charge 0, SMILES O=C([O-])[C@@H]1CCCC[NH2+]1
- L-1-piperideine-6-carboxylate (MNXM748; chebi:58769), C6H8NO2, charge -1, SMILES O=C([O-])[C@@H]1CCCC=N1

The same reaction in each source database:
- KEGG R08414: (S)-2,3,4,5-Tetrahydropyridine-2-carboxylate <=> L-Pipecolate
- ModelSEED rxn12064 (R08414): 3 H+ + delta1-Piperideine-6-L-carboxylate = L-Pipecolate
